Polypeptide chain elongation in Streptococcus pyogenes serotype M12 (strain MGAS2096)

Class: Protein biosynthesis

Member: Elongation factor P, gene efp (MGAS2096_Spy1572), UniProt Q1JA37
  Location: Cytoplasm
  Function: Involved in peptide bond synthesis. Stimulates efficient translation and peptide-bond synthesis on native or reconstituted 70S ribosomes in vitro. Probably functions indirectly by altering the affinity of the ribosome for aminoacyl-tRNA, thus increasing their reactivity as acceptors for peptidyl transferase.
  Evidence for the pathway: by sequence model
